SynGO synapse annotation of Ryk
GO-CAM causal activity model. Organism: Mus musculus.
Rationale: Figure 1B and movie S4: superresolution microscopy (3D-STORM) showed that Ryk colocalized with both presynaptic marker Bassoon and postsynaptic marker PSD-95. Signal for this antibody is much weaker than other proteins shown in this figure, but the images and movie shown in S4 together are suggestive of the model proposed by authors in Figure 1C. Based on the known transmembrane topology of this protein, "integral component of ... membrane" term was selected. As also depicted by authors in Figure 1C.. Experimental description: M&M: "Hippocampi were dissected from E18.5 mice, and hippocampal neuron culture was performed as previously described" antibody: mouse anti-Ryk (generated in the Zou laboratory)

Annotated activities:
1. activity of Ryk [PMID 34407949]
   occurs in: postsynaptic density membrane (part of glutamatergic synapse (part of hippocampal formation)) [PMID 34407949]

Gene products: Ryk